# CMP-N-acetylneuraminate + GT1a <=> CMP + GQ1b
KEGG reaction R05995

## Equation
CMP-N-acetylneuraminate + GT1a <=> CMP + GQ1b

## Enzymes
2.4.99.9 Transferred to (EC 2.4.3.8)

## Comment
Same as: R05113
